MNXR95182: ABO blood group (transferase A, alpha 1-3-N-acetylgalactosaminyltransferase; transferase B, alpha 1-3-galactosyltransferase)

Reaction: UDP (MNXM1102128) + (Gal)4 (Glc)1 (GlcNAc)2 (LFuc)1 (Cer)1 (MNXM7941) = VI2Fuc-nLc6 (MNXM1104483) + UDP-alpha-D-galactose (MNXM1104754)
Not balanced or not checked.
Compounds:
- UDP (MNXM1102128; chebi:58223), C9H11N2O12P2, charge -3, SMILES O=C1C=CN([C@@H]2O[C@H](COP(=O)([O-])OP(=O)([O-])[O-])[C@@H](O)[C@H]2O)C(=O)N1
- (Gal)4 (Glc)1 (GlcNAc)2 (LFuc)1 (Cer)1 (MNXM7941; biggM:galfucgalacglcgal14acglcgalgluside_hs)
- VI2Fuc-nLc6 (MNXM1104483; biggM:fucgalacglcgal14acglcgalgluside_hs), C65H112N3O37*, charge 0, SMILES [*]C(=O)N[C@@H](CO[C@@H]1O[C@H](CO)[C@@H](O[C@@H]2O[C@H](CO)[C@H](O)[C@H](O[C@@H]3O[C@H](CO)[C@@H](O[C@@H]4O[C@H](CO)[C@H](O)[C@H](O[C@@H]5O[C@H](CO)[C@@H](O[C@@H]6O[C@H](CO)[C@H](O)[C@H](O)[C@H]6O[C@@H]6O[C@@H](C)[C@@H](O)[C@@H](O)[C@@H]6O)[C@H](O)[C@H]5NC(C)=O)[C@H]4O)[C@H](O)[C@H]3NC(C)=O)[C@H]2O)[C@H](O)[C@H]1O)[C@H](O)/C=C/CCCCCCCCCCCCC
- UDP-alpha-D-galactose (MNXM1104754; chebi:66914), C15H22N2O17P2, charge -2, SMILES O=C1C=CN([C@@H]2O[C@H](COP(=O)([O-])OP(=O)([O-])O[C@H]3O[C@H](CO)[C@H](O)[C@H](O)[C@H]3O)[C@@H](O)[C@H]2O)C(=O)N1

The same reaction in each source database:
- BiGG ABO8g (ABO blood group (transferase A, alpha 1-3-N-acetylgalactosaminyltransferase; transferase B, alpha 1-3-galactosyltransferase)): H+ + (Gal)4 (Glc)1 (GlcNAc)2 (LFuc)1 (Cer)1 + UDP C9H11N2O12P2 = UDPgalactose + VI2Fuc-nLc6
